Possible Homo sapiens genes, matched automatically to the figure's text: CDH2, EGFR, GAS6, AXL
Possible Mus musculus genes, matched automatically to the figure's text: Cdh2, Egfr, Gas6, Axl

Caption: Physiological processes of EMT and its mechanisms in drug resistance. (a). EMT initiation elicits dramatic changes in cell morphology and physiology. Down‐regulation of multiple apoptotic signaling pathways associated with EMT, enhancement of drug efflux, and retarded cell proliferation all conspire to enhance the resistance of cancer cells to drugs. (b). Drug recognizes the EGFR receptor on the surface of epithelial cells, which in turn blocks the EGFR signaling pathway and ultimately induces apoptosis. In contrast, in mesenchymal cells, Snail induces the expression of AXL receptor tyrosine kinase. Meanwhile, AXL signaling triggered by binding to growth arrest‐specific protein 6 (GAS6) enhances drug tolerance. Abbreviations: EGFR: epidermal growth factor receptor; EMT: epithelial‐mesenchymal transition; GAS6: growth arrest‐specific protein 6
Paper: The role of non‐coding RNAs in drug resistance of oral squamous cell carcinoma and therapeutic potential. Xiang Meng, et al. Cancer Commun (Lond). 2021 Oct;41(10):981-1006. PMC8504146, F2
Pathway figure: Non‐coding RNAs in drug resistance of oral squamous cell carcinoma and therapeutic potential
